Pathway: glycerophospholipid metabolism
Organism: Shigella dysenteriae serotype 1 (strain Sd197)

Class: Membrane lipid metabolism

Member: Glycerol-3-phosphate dehydrogenase [NAD(P)+], gene gpsA (SDY_4041), UniProt Q329P6, EC 1.1.1.94
  dihydroxyacetone phosphate + NADH + H(+) => sn-glycerol 3-phosphate + NAD(+) [RHEA:11092]
  dihydroxyacetone phosphate + NADPH + H(+) => sn-glycerol 3-phosphate + NADP(+) [RHEA:11096]
  Location: Cytoplasm
  Evidence for the pathway: by sequence model
